Pathway figure: Upregulation of CYP1B1 by hypoxia is mediated by ERA activation in breast cancer cells
Paper: Upregulation of CYP1B1 by hypoxia is mediated by ERα activation in breast cancer cells. Jin Young Min, et al. Am J Cancer Res. 2022;12(6):2798-2816. PMC9251700, F7

Caption: Mechanism of hypoxia-mediated CYP1B1 upregulation through ER activation. In the presence of estrogen as an ER ligand, estrogen directly binds ER or induces CYP1B1 expression through ER activation through a ligand-dependent pathway. Under hypoxia, even in the absence of estrogen, a ligand-independent pathway can be induced in ER-positive breast cancer cells by the activation of kinases that phosphorylate ER or by binding of increased HIF-1α to ER to induce CYP1B1 expression.
